OptFlux repository model iTO977: Metabolism of other sugars
Organism: Saccharomyces cerevisiae S288C
4 reactions and 4 genes.

- NAD(+)_C21H27N7O14P2 + D-mannitol 1-phosphate_C6H15O9P ⇌ NADH_C21H29N7O14P2 + beta-D-fructofuranose 6-phosphate_C6H13O9P in the cytoplasm. Mannitol-1-phosphate 5-dehydrogenase (EC 1.1.1.17), no gene assigned.
- D-xylulose_C5H10O5 + ATP_C10H16N5O13P3 → D-xylulose 5-phosphate_C5H11O8P + ADP_C10H15N5O10P2 in the cytoplasm. Xylulose kinase (EC 2.7.1.17), encoded by XKS1 [YGR194C].
- D-sorbitol_C6H14O6 + NAD(+)_C21H27N7O14P2 → NADH_C21H29N7O14P2 + D-fructose_C6H12O6 in the cytoplasm. Sorbitol dehydrogenase 1 (EC 1.1.1.14), encoded by SOR2 [YDL246C] or SOR1 [YJR159W].
- sucrose_C12H22O11 → D-fructose_C6H12O6 + alpha-D-glucose_C6H12O6 in the extracellular. Invertase 2 (EC 3.2.1.26), encoded by SUC2 [YIL162W].